Text mining of the figure suggests these Homo sapiens genes: HSPA1B, CACNA1G, RPS6KA2, CACNB4, PPP3CB, IKBKB, OXCT1, NLK, MAP4K3, PPM1B, L2HGDH, AACS, MAP2K4, PDHA1, FGF2, MSN, EPHA3, NGEF, RDX, PDGFC, NRP1, PFN2, CSK, CXCR4, FGF9, FGFR1, ITGA4, ITGA6
Text mining of the figure suggests these Mus musculus genes: Hspa1b, Cacna1g, Rps6ka2, Cacnb4, Ppp3cb, Ikbkb, Oxct1, Nlk, Map4k3, Ppm1b, L2hgdh, Aacs, Map2k4, Pdha1, Fgf2, Msn, Epha3, Ngef, Rdx, Pdgfc, Nrp1, Pfn2, Csk, Cxcr4, Fgf9, Fgfr1, Itga4, Itga6

Caption: Blue octagon nodes indicate genes that are involved in MAPK signaling pathway (adjusted fisher test p-value = 0.034); purple circle nodes indicate genes that are involved in regulation of actin cytoskeleton (p-value = 0.042); green triangle nodes represent genes that are involved in axon guidance (p-value = 0.042); pink square nodes denote genes that are involved in butanoate metabolism (p-value = 0.052). All light blue small circle nodes represent other predicted targets of miR-487b.
Paper: Computational Characterization of Exogenous MicroRNAs that Can Be Transferred into Human Circulation. Jiang Shu, et al. PLoS One. 2015;10(11):e0140587. PMC4631372, F4
Pathway figure: Computational Characterization of Exogenous MicroRNAs that Can Be Transferred into Human Circulation
